Protein: GFI1 (growth factor independent 1 transcriptional repressor)
Species: Homo sapiens
Database: PhosphoSitePlus regulatory sites
Protein type: C2H2-type zinc finger protein; Cell cycle regulation; Cell development/differentiation; Transcription factor
UniProt: Q99684

Modified sites with a known effect (3):
- K8 dimethylation: MPRSFLVkSKKAHSY | function: molecular association, regulation; methylation | process: carcinogenesis, induced; cell growth, induced; transcription, inhibited | protein binding: LSD1 (induced) | note: promotes H3K4 demethylation | PMID 27480105
- S94 phosphorylation: EDFWRPPsPSASPAS | function: protein degradation; molecular association, regulation; ubiquitination | process: carcinogenesis, altered; signaling pathway regulation | protein binding: FBXW7 (induced) | PMID 31289136
- S98 phosphorylation: RPPSPSAsPASEKSM | function: protein degradation; molecular association, regulation; ubiquitination | process: carcinogenesis, altered; signaling pathway regulation | protein binding: FBXW7 (induced) | PMID 31289136
